O104-antigen biosynthesis O-acyltransferase
KEGG ortholog K26075
Symbol: wckD

## Functional classification
* KEGG Orthology (KO) > Brite Hierarchies > Protein families: metabolism > Lipopolysaccharide biosynthesis proteins
* Lipopolysaccharide biosynthesis proteins > O-antigen repeat unit

## Cross-references
* COG: COG0110

## References
* Wang L et al. Sequence of the E. coli O104 antigen gene cluster and identification of O104 specific genes. Gene 270:231-6 (2001) PMID:11404020
